Enzyme: Transferred to 1.20.4.2
EC 1.97.1.7
Class: Oxidoreductases > Other oxidoreductases > Sole sub-subclass for oxidoreductases that do not belong in the other subclasses

Comment
- Transferred entry: methylarsonate reductase. Now EC 1.20.4.2, methylarsonate reductase

History
- EC 1.97.1.7 created 2000, deleted 2001
